Bioinformatics analysis of sevoflurane altered lncRNA-related pathways based on the dysregulated lncRNA co-expressed dysregulated mRNAs using ingenuity pathway analysis (IPA) software
Expression Signature of lncRNAs and mRNAs in Sevoflurane-Induced Mouse Brain Injury: Implication of Involvement of Wide Molecular Networks and Pathways. Congshan Jiang, et al. Int J Mol Sci. 2021 Feb;22(3):1389. PMC7869012, F6

Bioinformatics analysis of sevoflurane altered lncRNA-related pathways based on the dysregulated lncRNA co-expressed dysregulated mRNAs using ingenuity pathway analysis (IPA) software. The figure displays how each of the sevoflurane-dysregulated mRNAs, which are highly correlated with their corresponding co-expressed dysregulated lncRNAs, are involved in top disease and function (A), as well as apoptosis and necrosis networks (B). Each symbol represents one individual gene. Solid and dotted lines show a direct and indirect connection between genes. Green symbols indicate downregulation and red indicate upregulation following sevoflurane exposure. The abbreviations of the genes were defined in .

Text mining of the figure suggests these Homo sapiens genes: LEP, SCN11A, KBTBD2, ALDOB, GFAP, APLNR, EGR4, ESR2, SRXN1, DUSP5, ADCYAP1, TNFRSF11B, JUN, SRSF5, ST8SIA4, NR4A3, PIANP, PIK3R1, SLC40A1, S1PR4
